Organism: Homo sapiens
Source: CORUM
Cell line: HeLa cells, CDDP cells
Purification: coimmunoprecipitation; pull down; mass spectrometry studies of complexes
Reference: PMID 23840868

Subunits (2):
- SPTAN1 (spectrin alpha, non-erythrocytic 1): Spectrin alpha chain, non-erythrocytic 1
- CASP2 (caspase 2): Caspase-2

Complex: CASP2(S isoform)-SPTAN1 complex
CASP-2S-fodrin complex formation inhibits DNA damage-induced cytoplasmic fodrin cleavage and prevents the membrane blebbing and phosphatidylserine externalization that are characteristics of apoptosis in cancer cells. CASP-2S (P42575-2) is a splice variant of CASP2.The long isoform CASP-2L (P42575-1) does not interact with fodrin (PMID:23840868).
Synonyms: CASP-2S-fodrin complex
Functions: negative regulation of apoptotic process; negative regulation of bleb assembly
